Curated chemical-gene interactions, Comparative Toxicogenomics Database
Organism: organism not stated

Interactions in context:
- the compound binds to and results in increased activity of DRD2 protein (PMID 10528146, 10900248, 9111066)

Compound: N-n-propylnorapomorphine (MeSH C009074)
